Mukhta2018-the effect of bednet coverage on malaria transmission in South Sudan (BioModels MODEL2003160003)

A campaign for malaria control, using Long Lasting Insecticide Nets (LLINs) was launched in South Sudan in 2009. The success of such a campaign often depends upon adequate available resources and reliable surveillance data which help officials understand existing infections. An optimal allocation of resources for malaria control at a sub-national scale is therefore paramount to the success of efforts to reduce malaria prevalence. In this paper, we extend an existing SIR mathematical model to capture the effect of LLINs on malaria transmission. Available data on malaria is utilized to determine realistic parameter values of this model using a Bayesian approach via Markov Chain Monte Carlo (MCMC) methods. Then, we explore the parasite prevalence on a continued rollout of LLINs in three different settings in order to create a sub-national projection of malaria. Further, we calculate the model's basic reproductive number and study its sensitivity to LLINs' coverage and its efficacy. From the numerical simulation results, we notice a basic reproduction number, [Formula: see text], confirming a substantial increase of incidence cases if no form of intervention takes place in the community. This work indicates that an effective use of LLINs may reduce [Formula: see text] and hence malaria transmission. We hope that this study will provide a basis for recommending a scaling-up of the entry point of LLINs' distribution that targets households in areas at risk of malaria.

Model is encoded by Ruby and submitted to BioModels by Ahmad Zyoud
Publication: Modelling the effect of bednet coverage on malaria transmission in South Sudan. | Mukhtar AYA, Clark AE, Clark AE, Clark AE | PloS one , 1/ 2018 , Volume 13 , Issue 6 , pages: e0198280 , PubMed ID: 29879166 | Department of Mathematics and Applied Mathematics, University of the Western Cape, Private Bag X17, Bellville 7535, South Africa. | A campaign for malaria control, using Long Lasting Insecticide Nets (LLINs) was launched in South Sudan in 2009. The success of such a campaign often depends upon adequate available resources and reliable surveillance data which help officials understand existing infections. An optimal allocation of resources for malaria control at a sub-national scale is therefore paramount to the success of efforts to reduce malaria prevalence. In this paper, we extend an existing SIR mathematical model to capture the effect of LLINs on malaria transmission. Available data on malaria is utilized to determine realistic parameter values of this model using a Bayesian approach via Markov Chain Monte Carlo (MCMC) methods. Then, we explore the parasite prevalence on a continued rollout of LLINs in three different settings in order to create a sub-national projection of malaria. Further, we calculate the model's basic reproductive number and study its sensitivity to LLINs' coverage and its efficacy. From the numerical simulation results, we notice a basic reproduction number, [Formula: see text], confirming a substantial increase of incidence cases if no form of intervention takes place in the community. This work indicates that an effective use of LLINs may reduce [Formula: see text] and hence malaria transmission. We hope that this study will provide a basis for recommending a scaling-up of the entry point of LLINs' distribution that targets households in areas at risk of malaria.

Format: SBML (L2V4)

Annotations: hasTaxon; Taxonomy Homo sapiens; isDerivedFrom; Mathematical Modelling Ontology Ordinary differential equation model; Taxonomy Homo sapiens; C34797; 18166074; C15716; hasProperty; Mathematical Modelling Ontology Ordinary differential equation model; C34797; C15716; isDescribedBy